MNXR153969: 3-methylbutanoyl-ACP malonyl-acyl-carrier-protein C-acyltransferase decarboxylating

Reaction: 5-methyl-3-oxo-hexanoyl-ACP + CO2 + acyl carrier protein = Isovaleryl-ACP + carboxyacetyl-[acyl-carrier protein]
Not balanced or not checked.

The same reaction in each source database:
- BiGG 3METHMCAC (3-methylbutanoyl-ACP malonyl-acyl-carrier-protein C-acyltransferase decarboxylating): Acyl carrier protein + CO2 CO2 + 5-methyl-3-oxo-hexanoyl-ACP = H+ + Malonyl-[acyl-carrier protein] + Isovaleryl-ACP
